Pathway figure: WASL regulated a four-layer gene and pathway association network diagram
Paper: N-WASP is downregulated in patients with acute myeloid leukemia (AML) and is associated with poor prognosis. Cui Liu, et al. Sci Rep. 2026;16(NA). PMC13269693, F3
Candidate Homo sapiens genes, from OCR of the figure and alias matching: YWHAB, YWHAE, BRAF, YWHAG, ACTB, CTNNA2, YWHAH, PIK3CA, ITGA2B, YWHAQ, PIK3R1, SRC, NFKB1, ITGB3, BCL2, PRKCA, PRKCB, ACTG1, AFDN, RELA, CTNNA3, GNB4, MTOR

Caption: WASL regulated a four-layer gene and pathway association network diagram. From left to right: the four-layer gene network regulated by WASL and the final KEGG pathway. Green indicates the mTOR signaling pathway, blue indicates the JAK-STAT signaling pathway, and orange indicates the PI3K-AKT signaling pathway
